# iporin
KEGG ortholog K23291
Symbol: RUSC2

## Diseases
Autosomal recessive intellectual developmental disorder (H00768)

## Functional classification
KEGG Orthology (KO) > Brite Hierarchies > Protein families: genetic information processing > Membrane trafficking
Membrane trafficking > Endoplasmic reticulum (ER) - Golgi transport > Forward pathways > Rab associated proteins

## Genes in model organisms
Homo sapiens (human): RUSC2
Mus musculus (house mouse): Rusc2
Drosophila melanogaster (fruit fly): CG7029
Rattus norvegicus (rat): Rusc2
Danio rerio (zebrafish): rusc2

## References
Bayer M et al. Identification and characterization of Iporin as a novel interaction partner for rab1. BMC Cell Biol 6:15 (2005) doi:10.1186/1471-2121-6-15
